CPE
Organism: Homo sapiens
Identifier: P16870
Protein name: Carboxypeptidase E

Regulation collected from pathway and interaction resources:
- Signalling regulators without a cited paper, each activates CPE: CSF2 [Wang]
- FOXP3 (Forkhead box protein P3) regulates transcription of CPE [HTRIdb; PMID 20554955]
- PDX1 (Pancreas/duodenum homeobox protein 1) induces transcription of CPE [ExTRI, NTNU.Curated; PMID 24843127]
- SREBF1 (Sterol regulatory element-binding protein 1) induces transcription of CPE [ExTRI, NTNU.Curated; PMID 24843127]
- Binding partners, no direction known: CHD3 [HPRD, SPIKE; PMID 16169070]; GCG [HPRD, SPIKE; PMID 11375130, 16189514]; GTF3C1 [HPRD, SPIKE; PMID 16169070]; LRIF1 [HPRD, SPIKE; PMID 16169070]; MED31 [HPRD, SPIKE; PMID 16169070]; PMCH [HPRD, SPIKE; PMID 8770919, 16189514]; POLA2 [HPRD, SPIKE; PMID 16169070]; POLDIP2 [HPRD, SPIKE; PMID 16169070]; ROBO2 [HPRD, SPIKE; PMID 16169070, 16713569]; RPA1 [HPRD, SPIKE; PMID 16169070]; UTP14A [HPRD, SPIKE; PMID 16169070]

Intercellular roles and location: ecm, extracellular, intracellular, receptor, secreted, secreted enzyme, secreted peptidase
NetPath pathways: Brain-derived neurotrophic factor (BDNF)